EC 3.5.1.129: N(5)-(cytidine 5'-diphosphoramidyl)-L-glutamine hydrolase

Reaction catalysed:
- N(5)-(cytidine 5'-diphosphoramidyl)-L-glutamine + H2O = cytidine 5'-diphosphoramidate + L-glutamate + H(+)
Other names: N(5)-(cytidine 5'-diphosphoramidyl)-L-glutamine deacylase
Comments:
- The enzyme, characterized from the bacterium Campylobacter jejuni, is involved in formation of a unique O-methyl phosphoramidate modification on specific sugar residues within the bacterium's capsular polysaccharides.
Class: Hydrolases (EC 3.-.-.-) > Acting on carbon-nitrogen bonds, other than peptide bonds (EC 3.5.-.-) > In linear amides (EC 3.5.1.-)
Rhea reactions: N(5)-(cytidine 5'-diphosphoramidyl)-L-glutamine + H2O = cytidine 5'-diphosphoramidate + L-glutamate + H(+) (RHEA:57312)
Pathways recorded on its proteins:
- Capsule biogenesis; capsule polysaccharide biosynthesis (1)

Swiss-Prot proteins (1 in 1 organisms):
- Campylobacter jejuni subsp. jejuni serotype O:2 (strain ATCC 700819 / NCTC 11168): Cj1417c (Q0P8J7)
